Acsm2 (MGI:MGI:2385289)
Organism: Mus musculus
Type: Gene Ontology causal activity model

Other statements:
- Acsm2 (located in mitochondrion) [PMID 18614015]